cyclopentanone monooxygenase
KEGG ortholog K23517
Symbol: cpnB
EC: 1.14.13.16

Functional classification:
* KEGG Orthology (KO) > Not Included in Pathway or Brite > Unclassified: metabolism > Enzymes with EC numbers
* Enzymes > 1. Oxidoreductases > 1.14  Acting on paired donors, with incorporation or reduction of molecular oxygen > 1.14.13  With NADH or NADPH as one donor, and incorporation of one atom of oxygen into the other donor > 1.14.13.16  cyclopentanone monooxygenase

Cross-references:
* COG: COG2072
* GO: 0047799

References:
* Iwaki H et al. Cloning and characterization of a gene cluster involved in cyclopentanol metabolism in Comamonas sp. strain NCIMB 9872 and biotransformations effected by Escherichia coli-expressed cyclopentanone 1,2-monooxygenase. Appl Environ Microbiol 68:5671-84 (2002) doi:10.1128/AEM.68.11.5671-5684.2002
